Pathway figure: Canonical Wnt/Beta-Catenin Signaling: “Wnt OFF” vs
Paper: Targeting Wnt Signaling in Acute Lymphoblastic Leukemia. Samantha Hurwitz, et al. Cancers (Basel). 2025 Aug;17(15). PMC12345650, F1
Candidate Homo sapiens genes, from OCR of the figure and alias matching: APC, LRP6, LRP5, SIAH1, CCND1

Caption: Canonical Wnt/β-Catenin Signaling: “Wnt OFF” vs. “Wnt ON”. Schematic representation of canonical Wnt/β-catenin signaling pathway in inactive (“Wnt OFF”) and active (“Wnt ON”) states. In absence of Wnt ligands (Wnt OFF), β-catenin destruction complex—composed of APC, Axin, CK1α, and GSK3β—phosphorylates β-catenin, leading to ubiquitination and proteasomal degradation, thereby preventing Wnt target gene transcription. When Wnt ligands are present (Wnt ON), they bind to Frizzled receptors and low-density lipoprotein receptor-related protein 5/6 (LRP5/6) co-receptors, activating Disheveled (DVL) and inhibiting the destruction complex. This results in β-catenin stabilization, cytoplasmic accumulation, and nuclear translocation, where it is associated with TCF/LEF transcription factors to activate Wnt target gene expression
